Data on one enzyme class from the literature (BRENDA)
Reaction: Processing of viral polyprotein. Selective for large aromatic residues (Tyr and Phe) at position P1. Phe and Leu are preferred at position P3. No hydrolysis of substrates with Gly or Ala at position P3. Medium-sized or large hydrophobic residues as Ile, Leu and Phe are preferred at position P4.

Bagossi, P.; Sperka, T.; Feher, A.; Kadas, J.; Zahuczky, G.; Miklossy, G.; Boross, P.; Toezser, J. Amino acid preferences for a critical substrate binding subsite of retroviral proteases in type 1 cleavage sites (2005), J. Virol., 79, 4213-4218.
Organisms: mouse mammary tumor virus
Substrates and products: VSQCYPIVG + H2O -> VSQCY + PIVG (peptides with an Ile at position P2 are the best substrate, lower activity with Cys or Leu at position P2); VSQIYPIVG + H2O -> VSQIY + PIVG (peptides with an Ile at position P2 are the best substrate, lower activity with Cys or Leu at position P2); VSQLYPIVG + H2O -> VSQLY + PIVG (peptides with an Ile at position P2 are the best substrate, lower activity with Cys or Leu at position P2)

Eizert, H.; Bander, P.; Bagossi, P.; Sperka, T.; Miklossy, G.; Boross, P.; Weber, I.T.; Toezser, J. Amino acid preferences of retroviral proteases for amino-terminal positions in a type 1 cleavage site (2008), J. Virol., 82, 10111-10117.
Organisms: mouse mammary tumor virus
Substrates and products: VFQNYPIVQ + H2O -> VFQNY + PIVQ (medium-sized or large hydrophobic residues as Ile, Leu and Phe are preferred at position P4); VIQNYPIVQ + H2O -> VIQNY + PIVQ (medium-sized or large hydrophobic residues as Ile, Leu and Phe are preferred at position P4); VLQNYPIVQ + H2O -> VLQNY + PIVQ (medium-sized or large hydrophobic residues as Ile, Leu and Phe are preferred at position P4); VSFNYPIVQ + H2O -> VSFNY + PIVQ (Phe and Leu are preferred at position P3. No hydrolysis of substrates with Gly or Ala at position P3); VSLNYPIVQ + H2O -> VSLNY + PIVQ (Phe and Leu are preferred at position P3. No hydrolysis of substrates with Gly or Ala at position P3); VSQNFPIVQ + H2O -> VSQNF + PIVQ (selective for large aromatic residues (Tyr and Phe) at position P1); VSQNYPIVQ + H2O -> VSQNY + PIVQ (selective for large aromatic residues (Tyr and Phe) at position P1)

Enzyme: EC 3.4.23.B18: mouse mammary tumor virus retropepsin.
Class: Hydrolases > Acting on peptide bonds (peptidases) > Aspartic endopeptidases
Synonyms: MMTV PR
Bagossi 2005, Names used: MMTV PR
Eizert 2008, Names used: MMTV PR